Mir467d (MGI:MGI:3718540)
Organism: Mus musculus
Type: Gene Ontology causal activity model

Annotated activities:
- Mir467d acts causally upstream of or within cellular response to lipopolysaccharide [direct assay: PMID 21247879]